Reaction: Deoxynucleoside 5'-phosphate + Nucleoside <-> Nucleoside 3'-phosphate + 2'-Deoxynucleoside (SABIO-RK)